Pathway figure: Kyoto Encyclopedia of Genes and Genomes (KEGG) pathway network for Kashin-Beck disease (KBD)-related genes
Paper: Pathway-based network analyses and candidate genes associated with Kashin-Beck disease. Rongqiang Zhang, et al. Medicine (Baltimore). 2019 May;98(18):e15498. PMC6504273, F1
Text mining of the figure suggests these Homo sapiens genes: FGA, PROC, F13A1, PLAU, F2R, SERPINA1, F11, FGB, C9, MBL2, LDLR, F12, CFB, CFD, ADCY4, CFH, ITGA2B, MASP2, RYR2, PLG, TNR, ITGB1, LAMA2, TPM4, ITGB3, ITGA6, BAX, HLA-C, TNFSF14, APAF1, CTSC, F9, PLA2G4A, PLA2G4C, ADCY9, F8, C2

Caption: Kyoto Encyclopedia of Genes and Genomes (KEGG) pathway network for Kashin-Beck disease (KBD)-related genes. A: From genes detected by genome-wide association studies (GWAS); B: From genes detected by microarray analysis; C: From genes detected by exome sequencing; pathways in the same cluster exhibit the same or similar functions; apoptosis pathway, NF-kappa B signaling pathway, and glutathione metabolism pathway were enriched in the predominant three clusters.
